Lipopolysaccharide inhibits myogenic differentiation of C2C12 myoblasts through the Toll-like receptor 4-nuclear factorKB signaling pathway and myoblast-derived tumor necrosis factorA
Lipopolysaccharide inhibits myogenic differentiation of C2C12 myoblasts through the Toll-like receptor 4-nuclear factor-κB signaling pathway and myoblast-derived tumor necrosis factor-α. Yuko Ono, et al. PLoS One. 2017;12(7):e0182040. PMC5524356, F9

. Proposed mechanism of LPS inhibition of myogenesis in differentiating myoblasts.

Automatic matches of the figure's words to Homo sapiens gene names (unchecked): TNF, APP, SUCLA2, IRF6, TLR4, MYOD1, NFKB1, RELA, RELB, REL, NFKB2
